PRL (prolactin)
Signalling relations curated in SPIKE. Organism: Homo sapiens.

- Member of: Growth factors/hotmones (family)
- Upstream: FOXO1-CEBPB activates (+) PRL by transcription regulation [van der Vos 2008, PMID 18391971]
- Upstream: LHX4 regulates (effect not stated) PRL by transcription regulation [Castinetti 2008, PMID 18445675]
- Upstream: LHX3 regulates (effect not stated) PRL by transcription regulation [Sloop 2001, PMID 11255008] [Sloop 2001, PMID 11470784] [Girardin 1998, PMID 9714537]
- Upstream: FOXO1 regulates (effect not stated) PRL by transcription regulation [Christian 2002, PMID 11893744]
- Interacts with: PPIB (IP) [PMID 16713569]; HOXB1 [PMID 10052460]